PRKCI (Homo sapiens): relations recorded in PhosphoSitePlus

PRKCI controls phosphorylation of AMOT [PMID 27321186]; BAD [PMID 10558990, 10611223, 10926925, 10976111, 11020382, 11085518 and 134 more]; CDK7 [PMID 9832506, 11113184, 15530371, 17192257, 17494752, 18212344 and 44 more]; CTTN [PMID 19362540, 20068231, 21406692, 21712546, 21983960, 22424773 and 10 more]; DOC2B [PMID 30369065]; ECT2 [PMID 16964243, 20068231, 20562096, 21189248, 21406692, 21712546 and 11 more]; ELF3 [PMID 26977885]; EP300 [PMID 11020388, 11518699, 12379484, 15006641, 21940946, 22465714 and 6 more]; EZH2 [PMID 15302935, 16565220, 16964243, 18220336, 18452278, 18669648 and 48 more]; EZR [PMID 10893267, 10970850, 11146558, 14504278, 14993232, 15197272 and 49 more]; FBXW7 [PMID 20815813, 28850619]; GLI1 [PMID 23446420, 29662197]; KLF10 [PMID 20953893]; MAPT [PMID 7706316, 9108484, 9614189, 10090741, 11104762, 17562708 and 6 more]; MARK2 [PMID 15084291, 15324659, 19011111, 21712546, 21983960, 22322096 and 10 more]; MARK3 [PMID 15084291, 21983960, 23312004, 24719451]; NFE2L2 [PMID 12198130, 12700136, 22302998, 22558124, 23645672, 25107906 and 13 more]; NUMB [PMID 16105844, 17609107, 21712546, 21775625, 21983960, 22115753 and 12 more]; PARD3 [PMID 21406692, 22424773, 22617229, 23186163, 23749302, 24379416 and 5 more]; PARD6A [PMID 21406692, 21983960, 22424773, 22617229, 23186163, 23249950 and 3 more]; PPP1R14C [PMID 12804574, 18212344, 23312004, 24719451, 25531779, 35090098]; ROCK1 [PMID 20686112, 20736484, 21685893, 21983960, 23312004, 23749302 and 6 more]; RPS6KB2 [PMID 12529391]; SP1 [PMID 15302935, 16964243, 17049555, 18239466, 19318349, 21097497 and 12 more]; UBTF [PMID 18669648, 19276368, 20068231, 21712546, 23312004, 24719451 and 3 more].
PRKCI controls phosphorylation of VIM [PMID 7983050, 11895474, 14762106, 15766329, 16140754, 16565220 and 88 more]; YKT6 [PMID 23312004, 25850435, 33723042].
PRKCI has its phosphorylation controlled by PIK3C2A [PMID 16125198, 18452278, 18489133, 19276368, 21406692, 21419810 and 15 more].
PRKCI has its state changed by PIK3C2A [PMID 16125198, 18452278, 18489133, 19276368, 21406692, 21419810 and 15 more].